Category: two pore domain potassium
Organism: Homo sapiens
Source: HGNC, functional category of intercellular communication
Parent category: ion channel

Members (15):
- KCNK1, KCNK10, KCNK12, KCNK13, KCNK15, KCNK16, KCNK17, KCNK18, KCNK2, KCNK3, KCNK4, KCNK5, KCNK6, KCNK7, KCNK9